Organism: Oryza sativa subsp. japonica (Rice)

Sub-pathway: AMP from IMP
Step 1 of 2: Adenylosuccinate synthetase 1, chloroplastic, gene PURA1 (Os03g0174500), UniProt Q10R17, EC 6.3.4.4
  IMP + L-aspartate + GTP = N(6)-(1,2-dicarboxyethyl)-AMP + GDP + phosphate + 2 H(+) [RHEA:15753]
  Cofactors: Mg(2+)
  Location: Plastid, chloroplast
  Function: Plays an important role in the de novo pathway and in the salvage pathway of purine nucleotide biosynthesis. Catalyzes the first committed step in the biosynthesis of AMP from IMP (By similarity).
  Evidence for the pathway: by sequence model
Step 1 of 2: Adenylosuccinate synthetase 2, chloroplastic, gene PURA2 (Os03g0699300), UniProt Q851S8, EC 6.3.4.4
  IMP + L-aspartate + GTP = N(6)-(1,2-dicarboxyethyl)-AMP + GDP + phosphate + 2 H(+) [RHEA:15753]
  Cofactors: Mg(2+)
  Location: Plastid, chloroplast
  Function: Plays an important role in the de novo pathway and in the salvage pathway of purine nucleotide biosynthesis. Catalyzes the first committed step in the biosynthesis of AMP from IMP (By similarity).
  Evidence for the pathway: by sequence model

Pathway: AMP biosynthesis via de novo pathway (purine metabolism) in Oryza sativa subsp. japonica (Rice).
